# undecaprenyl-diphosphooligosaccharide---protein glycotransferase
KEGG ortholog K17251
Symbol: pglB
EC: 2.4.99.19

[Functional classification]
KEGG Orthology (KO) > Not Included in Pathway or Brite > Unclassified: metabolism > Enzymes with EC numbers
Enzymes > 2. Transferases > 2.4  Glycosyltransferases > 2.4.99  Transferring other glycosyl groups > 2.4.99.19  undecaprenyl-diphosphooligosaccharide---protein glycotransferase

[Cross-references]
COG: COG1287

[References]
Kelly J et al. Biosynthesis of the N-linked glycan in Campylobacter jejuni and addition onto protein through block transfer. J Bacteriol 188:2427-34 (2006) PMID:16547029
